Compound: S-Decyl GSH
KEGG compound C11303
Also called: S-Decyl glutathione

Properties
- Formula: C20H37N3O6S
- Exact mass: 447.2403
- Mol weight: 447.5893

Cross-references
- PubChem: 13478
- ChEBI: 8955
- NIKKAJI: J516.087A
